Organism: Pseudomonas aeruginosa PAO1
Location: Cell inner membrane; Multi-pass membrane protein
General function: Involved in transmembrane transport
Specific function: Involved in excretion of nitrite produced by the dissimilatory reduction of nitrate

## Reactions
Nitrate => Nitrate
Nitrite => Nitrite

## Metabolites
Hydrogen ion; Nitrate; Nitrite

## Gene Ontology
Component: cell part; integral to membrane; intrinsic to membrane; membrane part
Function: anion transmembrane transporter activity; inorganic anion transmembrane transporter activity; ion transmembrane transporter activity; substrate-specific transmembrane transporter activity; transmembrane transporter activity; transporter activity
Process: anion transport; establishment of localization; inorganic anion transport; ion transport; transmembrane transport; transport

Protein: Nitrite extrusion protein 1 (narK, PA3876); also called Nitrite facilitator 1